MNXR187501: reaction in the MetaNetX namespace

Reaction: O-(S-2E-decenoylpantetheine-4'-phosphoryl)-L-serine residue + H2O2 = Decanoyl-ACP + O2
Not balanced or not checked.

The same reaction in each source database:
- ModelSEED rxn47543: O2 + Decanoyl-ACP = H2O2 + Trans-D2-decenoyl-ACPs
